A KEGG ortholog group

Functional classification
  KEGG Orthology (KO) > Brite Hierarchies > Protein families: metabolism > Glycosyltransferases
  Glycosyltransferases > GPI-anchor biosynthesis > Lipophosphoglycan

This ortholog is galactofuranosyltransferase.
KEGG ortholog K13672
Symbol: LPG1
EC: 2.4.1.-

Cross-references
  CAZy: GT40

References
  Zhang K et al. The LPG1 gene family of Leishmania major. Mol Biochem Parasitol 136:11-23 (2004) doi:10.1016/j.molbiopara.2004.02.012
  Spath GF et al. Lipophosphoglycan is a virulence factor distinct from related glycoconjugates in the protozoan parasite Leishmania major. Proc Natl Acad Sci U S A 97:9258-63 (2000) doi:10.1073/pnas.160257897
